A drug

## Properties
Formula: C24H32O7
Exact mass: 432.2148
Mol weight: 432.51

## Efficacy
Luteolytic (veterinary)

## Targets
PTGFR

Name of this drug: Etiproston (INN)
KEGG drug D07932
Also called: Prostavet [veterinary] (TN)

## Classification
Animal drugs in Japan > 94  Agents for breeding > 941  Hormone preparations (except posterior-pituitary hormone and preparations) > 9419  Other hormone preparations
Target-based classification of drugs > G Protein-coupled receptors > Rhodopsin family > Prostaglandin > PTGFR

## Comment
Prostaglandin derivative

## Cross-references
CAS: 59619-81-7
PubChem: 96024627
LigandBox: D07932
NIKKAJI: J33.085J
